UDP-4-oxo-6-deoxy-D-glucose (cpd02528) in ModelSEED biochemistry

formula C15H20N2O16P2, charge -2, mass 546.0; SMILES C[C@H]1O[C@H](OP(=O)([O-])OP(=O)([O-])OC[C@H]2O[C@@H](n3ccc(=O)[nH]c3=O)[C@H](O)[C@@H]2O)[C@H](O)[C@@H](O)C1=O; InChIKey DDWGQQADOIMFOI-JPHISPRKSA-L

Synonyms: UDP-4-dehydro-6-deoxy-D-glucose; UDP-4-dehydro-6-deoxy-alpha-D-glucose; UDP-4-keto-6-deoxy-D-glucose; UDP-4-keto-6-deoxy-alpha-D-glucose; UDP-4-keto-6-deoxyglucose; UDP-4-oxo-6-deoxy-alpha-D-glucose; uridine 5'-[3-(6-deoxy-alpha-D-xylo-hexopyranosyl-4-ulose) diphosphate]

KEGG C04089; MetaCyc CPD-663; ChEBI 85329

Formed in:
- UDP-glucose => H2O + UDP-4-oxo-6-deoxy-D-glucose (rxn00215, EC 4.2.1.76)
- UDP-GLUCOSE => H2O + UDP-4-oxo-6-deoxy-D-glucose (rxn27408, EC 4.2.1.76)
- UDP-4-oxo-6-deoxy-D-glucose [outside] <=> UDP-4-oxo-6-deoxy-D-glucose [inside] (rxn29898)
- 2-Oxoglutarate + UDP-4-amino-D-fucose <=> L-Glutamate + UDP-4-oxo-6-deoxy-D-glucose (rxn48228)
Consumed in:
- NADPH + H+ + UDP-4-oxo-6-deoxy-D-glucose <=> NADP + UDP-L-rhamnose (rxn02735, EC 1.1.1.-)
- UDP-4-oxo-6-deoxy-D-glucose <=> UDP-4-keto-rhamnose (rxn14370, EC 1.1.1.-, 5.1.3.-)